EC 2.2.1.14: 6-deoxy-6-sulfo-D-fructose transaldolase

Reaction catalysed:
- 6-deoxy-6-sulfo-D-fructose + D-glyceraldehyde 3-phosphate = D-fructose 6-phosphate + (2S)-3-sulfolactaldehyde
Comments:
- The enzyme, characterized from the bacterium Bacillus aryabhattai SOS1, is involved in a degradation pathway for 6-sulfo-D-quinovose.
- The enzyme can also use D-erythrose 4-phosphate as the acceptor, forming D-sedoheptulose 7-phosphate.
Class: Transferases (EC 2.-.-.-) > Transferring aldehyde or ketonic groups (EC 2.2.-.-) > Transketolases and transaldolases (EC 2.2.1.-)
Rhea reactions: 6-deoxy-6-sulfo-D-fructose + D-glyceraldehyde 3-phosphate = D-fructose 6-phosphate + (2S)-3-sulfolactaldehyde (RHEA:66716); 6-deoxy-6-sulfo-D-fructose + D-erythrose 4-phosphate = (2S)-3-sulfolactaldehyde + D-sedoheptulose 7-phosphate (RHEA:66920)

Swiss-Prot proteins (2 in 2 organisms):
- Priestia aryabhattai (Bacillus aryabhattai): sftT (A0A7W3N5X5)
- Priestia megaterium (strain ATCC 12872 / QMB1551) (Bacillus megaterium): sqvA (D5E1T2)
